anabaenopeptin 788, anabaenopeptin 816, anabaenopeptin 802 biosynthetic gene cluster from Brasilonema sp. CT11 (MIBiG BGC0002512)

Organism: Brasilonema sp. CT11 (NCBI taxon 2748322)
Biosynthetic class: NRPS, Type I
Locus: MT670293.1, positions 1-24923
Annotation: completeness unknown, quality questionable.

Compounds
anabaenopeptin 788: SMILES CC(C)[C@H](NC(=O)N[C@@H]1CCCCNC(=O)[C@@H](CC2=CC=CC=C2)NC(=O)[C@@H](C)N(C)C(=O)[C@@H](CC2=C[NH]C3=CC=CC=C23)NC(=O)[C@@H](C(C)C)NC1=O)C(=O)O; database ids npatlas:NPA033119
anabaenopeptin 816: SMILES CC(C)C[C@H](NC(=O)N[C@@H]1CCCCNC(=O)[C@@H](CC2=CC=CC=C2)NC(=O)[C@@H](C)N(C)C(=O)[C@@H](CC2=C[NH]C3=CC=CC=C23)NC(=O)[C@@H](CC(C)C)NC1=O)C(=O)O; database ids npatlas:NPA033122
anabaenopeptin 802: SMILES CCC(C)C1NC(=O)C(NC(=O)NC(C(=O)O)C(C)C)CCCCNC(=O)C(CC2=CC=CC=C2)NC(=O)C(C)N(C)C(=O)C(CC2=C[NH]C3=CC=CC=C23)NC1=O; database ids npatlas:NPA028786

Genes, in cluster order
aptA (QNL14922.1; 2201 aa, + strand): AptA. predicted role: biosynthetic; domain order AMP-binding - PCP - Condensation_LCL - AMP-binding - PCP - Epimerization - TIGR01720 - NRPS-COM_Cterm
aptB (QNL14921.1; 1069 aa, + strand): AptB. predicted role: biosynthetic; domain order NRPS-COM_Nterm - Condensation_DCL - AMP-binding - PCP
aptC (QNL14923.1; 2588 aa, + strand): AptC. predicted role: biosynthetic; domain order Condensation_LCL - AMP-binding - PCP - Condensation_LCL - AMP-binding - nMT - PCP
orf1 (QNL14924.1; 205 aa, + strand): ORF1
aptD (QNL14925.1; 1397 aa, + strand): AptD. predicted role: biosynthetic; domain order Condensation_LCL - AMP-binding - PCP - Thioesterase
aptE (QNL14926.1; 736 aa, + strand): AptE. predicted role: transport

References: PMID 32825321